spermine and spermidine degradation I

Organism: Homo sapiens
Source: HumanCyc (Pathway Commons 12) PWY-6117

General Background Polyamines such as spermine and spermidine are required for normal cellular function through their interaction with cellular macromolecules. They are critical regulators of cell growth, differentiation and death. Their metabolism is complex and many mechanisms regulate their levels to maintain polyamine homeostasis, including transcriptional, translational and post-translational regulation. Polyamine research has been of particular interest in the development of drugs to treat parasitic infections and cancer. The three polyamines spermine, spermidine and putrescine are biosynthesized from arg (via L-ornithine) and met (see pathways spermine biosynthesis, spermidine biosynthesis I and putrescine biosynthesis III). Their degradation has been described as a retroconversion (or counter-conversion) of the biosynthetic process. Reviewed in (PMID 13678416) and (PMID 16756494). Also see putrescine degradation III. About This Pathway The main mechanism for spermine and spermidine degradation involves the use of acetyl-CoA to convert them to N1-acetylated derivatives in the cytosol (a rate-limiting, or regulatory step) controlled by the inducible enzyme spermidine/spermine N1-acetyltransferase. This is followed by oxidation of the N1-acetylated derivatives in perosxisomes by a peroxisomal polyamine oxidase that has a preference for acetylated substrates. In addition, a cytosolic spermine oxidase degrades spermine to spermidine. In addition to their retroconversion to spermidine or putrescine, the N1-acetylated derivatives are also exported from normal cells into the extracellular environment, as is putrescine. However, they are found in high concentration inside cancer cells, which links altered polyamine metabolism with carcinogenesis. This is an active field of research. The direct conversion of spermine to spermidine without acetylation, via spermine oxidase, is a more recent discovery and its significance to polyamine metabolism is under investigation. Reviewed in (PMID 13678416, 16756494) and (PMID 17371265).

Steps in order:

1. spermine + acetyl-CoA → N1-acetylspermine + coenzyme A + H+
Inputs: spermine + acetyl-CoA
Outputs: coenzyme A + H+ + N1-acetylspermine
Compartment: cytosol
Catalyst: SSAT (SAT1) | SSAT1 | Diamine acetyltransferase 2 (SAT2) (EC 2.3.1.57)
Where:
  SSAT1 = complex of 4 SSAT (SAT1)
PMID: 7873553
Followed by: step 2

2. N1-acetylspermine + oxygen + H2O → spermidine + 3-acetamidopropanal + hydrogen peroxide
Inputs: O2 + H2O + N1-acetylspermine
Outputs: spermidine + hydrogen peroxide + 3-acetamidopropanal
Compartment: cytosol
Catalyst: Peroxisomal N(1)-acetyl-spermine/spermidine oxidase (PAOX) | HPAO (AOC3) [plasma membrane] (EC 1.5.3.13)
Followed by: step 4

3. spermine + H2O + oxygen → 3-aminopropanal + spermidine + hydrogen peroxide
Inputs: O2 + spermine + H2O
Outputs: spermidine + 3-aminopropanal + hydrogen peroxide
Compartment: cytosol
Catalyst: PAO-1 (SMOX) (EC 1.5.3.16)
Recombinant enzyme was transiently transfected into human kidney HEK-293 cells and assayed in cell lysates. It was found to have a strong preference for spermine over N1-acetylspermine. It did not use spermidine, or its acetylated derivatives. The enzyme directly oxidized spermine to spermidine and was accordingly named spermine oxidase (PMID 12141946). Polyamine analogs that selectively inhibit this enzyme have been identified, and studied using the human and murine enzymes (PMID 12727196, 16519678).
PMID: 12141946, 12727196
Followed by: step 4

4. acetyl-CoA + spermidine → N1-acetylspermidine + coenzyme A + H+
Inputs: spermidine + acetyl-CoA
Outputs: N1-acetylspermidine + coenzyme A + H+
Compartment: cytosol
Catalyst: SSAT (SAT1) | Diamine acetyltransferase 2 (SAT2) | SSAT1; inhibited by N1,N11-bis(ethyl)norspermine (EC 2.3.1.57)
This enzyme acetylates specifically at primary amino groups using a Bi Bi kinetic mechanism. putrescine is not a substrate (in (PMID 13678416).
PMID: 7873553
Followed by: step 5

5. N1-acetylspermidine + oxygen + H2O → putrescine + 3-acetamidopropanal + hydrogen peroxide
Inputs: N1-acetylspermidine + O2 + H2O
Outputs: putrescine + 3-acetamidopropanal + hydrogen peroxide
Compartment: cytosol
Catalyst: HPAO (AOC3) [plasma membrane] | Peroxisomal N(1)-acetyl-spermine/spermidine oxidase (PAOX) (EC 1.5.3.13)

Participating genes (5): AOC3, PAOX, SAT1, SAT2, SMOX